Data on one enzyme class from the literature (BRENDA) (part 7 of 7)

Torres, M.; Uroz, S.; Salto, R.; Fauchery, L.; Quesada, E.; Llamas, I. HqiA, a novel quorum-quenching enzyme which expands the AHL lactonase family (2017), Sci. Rep., 7, 943 .
Organisms: uncultured bacterium
Substrates and products: N-3-oxododecanoyl-L-homoserine lactone + H2O -> N-3-oxododecanoyl-L-homoserine; N-3-oxohexanoyl-L-homoserine lactone + H2O -> N-3-oxohexanoyl-L-homoserine; N-3-oxooctanoyl-L-homoserine lactone + H2O -> N-3-oxooctanoyl-L-homoserine; N-butyryl-L-homoserine lactone + H2O -> N-butyryl-L-homoserine; N-decanoyl-L-homoserine lactone + H2O -> N-decanoyl-L-homoserine; N-dodecanoyl-L-homoserine lactone + H2O -> N-dodecanoyl-L-homoserine; N-hexanoyl-L-homoserine lactone + H2O -> N-hexanoyl-L-homoserine; N-octanoyl-L-homoserine lactone + H2O -> N-octanoyl-L-homoserine; N-tetradecanoyl-L-homoserine lactone + H2O -> N-tetradecanoyl-L-homoserine
Cloning: expression in Escherichia coli BL21(DE3)pLysS

Bergonzi, C.; Schwab, M.; Naik, T.; Daude, D.; Chabriere, E.; Elias, M. Structural and biochemical characterization of AaL, a quorum quenching lactonase with unusual kinetic properties (2018), Sci. Rep., 8, 11262 .
Organisms: Alicyclobacillus acidoterrestris, Alicyclobacillus acidoterrestris DSM 3922
Natural substrates and products: an N-acyl-L-homoserine lactone + H2O -> an N-acyl-L-homoserine [Alicyclobacillus acidoterrestris]
Substrates and products: 3-oxo-dodecanoyl-L-homoserine lactone + H2O -> 3-oxo-dodecanoyl-L-homoserine [Alicyclobacillus acidoterrestris]; delta-decalactone + H2O -> 5-hydroxydecanoate [Alicyclobacillus acidoterrestris]; delta-decalactone + H2O -> 5-hydroxydecanoic acid [Alicyclobacillus acidoterrestris]; delta-valerolactone + H2O -> 5-hydroxypentanoic acid [Alicyclobacillus acidoterrestris, Alicyclobacillus acidoterrestris DSM 3922]; gamma-butyrolactone + H2O -> 4-hydroxybutanoic acid [Alicyclobacillus acidoterrestris, Alicyclobacillus acidoterrestris DSM 3922]; gamma-heptanolide + H2O -> 4-hydroxyheptanoic acid [Alicyclobacillus acidoterrestris]; N-3-oxododecanoyl-L-homoserine lactone + H2O -> N-3-oxododecanoyl-L-homoserine [Alicyclobacillus acidoterrestris, Alicyclobacillus acidoterrestris DSM 3922]; N-butyryl-L-homoserine lactone + H2O -> N-butyryl-L-homoserine [Alicyclobacillus acidoterrestris]; N-decanoyl-L-homoserine lactone + H2O -> N-decanoyl-L-homoserine [Alicyclobacillus acidoterrestris, Alicyclobacillus acidoterrestris DSM 3922]; N-hexanoyl-L-homoserine lactone + H2O -> N-hexanoyl-L-homoserine [Alicyclobacillus acidoterrestris, Alicyclobacillus acidoterrestris DSM 3922]
Metals and ions: Co2+ (0.2 mM used in assay conditions) [Alicyclobacillus acidoterrestris]
KM: 0.0094 mM for N-butyryl-L-homoserine lactone (pH 8.3, 25°C) [Alicyclobacillus acidoterrestris]; 0.0094 mM for N-butyryl-L-homoserine lactone (in 2.5 mM Bicine pH 8.3, 150 mM NaCl, 0.2 mM cresol purple, 0.5% (v/v) DMSO and 0.2 mM CoCl2, at 25°C) [Alicyclobacillus acidoterrestris]; 0.0174 mM for N-3-oxododecanoyl-L-homoserine lactone (pH 8.3, 25°C) [Alicyclobacillus acidoterrestris]; 0.0174 mM for 3-oxo-dodecanoyl-L-homoserine lactone (in 2.5 mM Bicine pH 8.3, 150 mM NaCl, 0.2 mM cresol purple, 0.5% (v/v) DMSO and 0.2 mM CoCl2, at 25°C) [Alicyclobacillus acidoterrestris]; 0.0185 mM for delta-decalactone (in 2.5 mM Bicine pH 8.3, 150 mM NaCl, 0.2 mM cresol purple, 0.5% (v/v) DMSO and 0.2 mM CoCl2, at 25°C) [Alicyclobacillus acidoterrestris]; 0.0187 mM for delta-valerolactone (in 2.5 mM Bicine pH 8.3, 150 mM NaCl, 0.2 mM cresol purple, 0.5% (v/v) DMSO and 0.2 mM CoCl2, at 25°C) [Alicyclobacillus acidoterrestris]; 0.0369 mM for gamma-heptanolide (in 2.5 mM Bicine pH 8.3, 150 mM NaCl, 0.2 mM cresol purple, 0.5% (v/v) DMSO and 0.2 mM CoCl2, at 25°C) [Alicyclobacillus acidoterrestris]; 0.0572 mM for N-decanoyl-L-homoserine lactone (pH 8.3, 25°C) [Alicyclobacillus acidoterrestris]; 0.0572 mM for N-decanoyl-L-homoserine lactone (in 2.5 mM Bicine pH 8.3, 150 mM NaCl, 0.2 mM cresol purple, 0.5% (v/v) DMSO and 0.2 mM CoCl2, at 25°C) [Alicyclobacillus acidoterrestris]; 0.0827 mM for N-hexanoyl-L-homoserine lactone (pH 8.3, 25°C) [Alicyclobacillus acidoterrestris]; 0.0827 mM for N-hexanoyl-L-homoserine lactone (in 2.5 mM Bicine pH 8.3, 150 mM NaCl, 0.2 mM cresol purple, 0.5% (v/v) DMSO and 0.2 mM CoCl2, at 25°C) [Alicyclobacillus acidoterrestris]; 0.171 mM for gamma-butyrolactone (pH 8.3, 25°C) [Alicyclobacillus acidoterrestris]; 0.171 mM for gamma-butyrolactone (in 2.5 mM Bicine pH 8.3, 150 mM NaCl, 0.2 mM cresol purple, 0.5% (v/v) DMSO and 0.2 mM CoCl2, at 25°C) [Alicyclobacillus acidoterrestris]; 18.5 mM for delta-decalactone (pH 8.3, 25°C) [Alicyclobacillus acidoterrestris]; 18.7 mM for delta-valerolactone (pH 8.3, 25°C) [Alicyclobacillus acidoterrestris]; 36.9 mM for gamma-heptanolide (pH 8.3, 25°C) [Alicyclobacillus acidoterrestris]
kcat: 4.9 s-1 for N-3-oxododecanoyl-L-homoserine lactone (pH 8.3, 25°C) [Alicyclobacillus acidoterrestris]; 4.9 s-1 for 3-oxo-dodecanoyl-L-homoserine lactone (in 2.5 mM Bicine pH 8.3, 150 mM NaCl, 0.2 mM cresol purple, 0.5% (v/v) DMSO and 0.2 mM CoCl2, at 25°C) [Alicyclobacillus acidoterrestris]; 5.2 s-1 for N-decanoyl-L-homoserine lactone (pH 8.3, 25°C) [Alicyclobacillus acidoterrestris]; 5.2 s-1 for N-decanoyl-L-homoserine lactone (in 2.5 mM Bicine pH 8.3, 150 mM NaCl, 0.2 mM cresol purple, 0.5% (v/v) DMSO and 0.2 mM CoCl2, at 25°C) [Alicyclobacillus acidoterrestris]; 7 s-1 for gamma-heptanolide (pH 8.3, 25°C) [Alicyclobacillus acidoterrestris]; 7 s-1 for gamma-heptanolide (in 2.5 mM Bicine pH 8.3, 150 mM NaCl, 0.2 mM cresol purple, 0.5% (v/v) DMSO and 0.2 mM CoCl2, at 25°C) [Alicyclobacillus acidoterrestris]; 8.4 s-1 for delta-valerolactone (pH 8.3, 25°C) [Alicyclobacillus acidoterrestris]; 8.4 s-1 for delta-decalactone (pH 8.3, 25°C) [Alicyclobacillus acidoterrestris]; 8.4 s-1 for delta-valerolactone (in 2.5 mM Bicine pH 8.3, 150 mM NaCl, 0.2 mM cresol purple, 0.5% (v/v) DMSO and 0.2 mM CoCl2, at 25°C) [Alicyclobacillus acidoterrestris]; 8.4 s-1 for delta-decalactone (in 2.5 mM Bicine pH 8.3, 150 mM NaCl, 0.2 mM cresol purple, 0.5% (v/v) DMSO and 0.2 mM CoCl2, at 25°C) [Alicyclobacillus acidoterrestris]; 12.6 s-1 for N-butyryl-L-homoserine lactone (pH 8.3, 25°C) [Alicyclobacillus acidoterrestris]; 12.6 s-1 for N-butyryl-L-homoserine lactone (in 2.5 mM Bicine pH 8.3, 150 mM NaCl, 0.2 mM cresol purple, 0.5% (v/v) DMSO and 0.2 mM CoCl2, at 25°C) [Alicyclobacillus acidoterrestris]; 14 s-1 for N-hexanoyl-L-homoserine lactone (pH 8.3, 25°C) [Alicyclobacillus acidoterrestris]; 14 s-1 for N-hexanoyl-L-homoserine lactone (in 2.5 mM Bicine pH 8.3, 150 mM NaCl, 0.2 mM cresol purple, 0.5% (v/v) DMSO and 0.2 mM CoCl2, at 25°C) [Alicyclobacillus acidoterrestris]; 23.5 s-1 for gamma-butyrolactone (pH 8.3, 25°C) [Alicyclobacillus acidoterrestris]; 23.5 s-1 for gamma-butyrolactone (in 2.5 mM Bicine pH 8.3, 150 mM NaCl, 0.2 mM cresol purple, 0.5% (v/v) DMSO and 0.2 mM CoCl2, at 25°C) [Alicyclobacillus acidoterrestris]
kcat/KM: 19 mM-1 s-1 for gamma-heptanolide (pH 8.3, 25°C) [Alicyclobacillus acidoterrestris]; 19 mM-1 s-1 for gamma-heptanolide (in 2.5 mM Bicine pH 8.3, 150 mM NaCl, 0.2 mM cresol purple, 0.5% (v/v) DMSO and 0.2 mM CoCl2, at 25°C) [Alicyclobacillus acidoterrestris]; 92 mM-1 s-1 for N-decanoyl-L-homoserine lactone (pH 8.3, 25°C) [Alicyclobacillus acidoterrestris]; 92 mM-1 s-1 for N-decanoyl-L-homoserine lactone (in 2.5 mM Bicine pH 8.3, 150 mM NaCl, 0.2 mM cresol purple, 0.5% (v/v) DMSO and 0.2 mM CoCl2, at 25°C) [Alicyclobacillus acidoterrestris]; 140 mM-1 s-1 for gamma-butyrolactone (pH 8.3, 25°C) [Alicyclobacillus acidoterrestris]; 140 mM-1 s-1 for gamma-butyrolactone (in 2.5 mM Bicine pH 8.3, 150 mM NaCl, 0.2 mM cresol purple, 0.5% (v/v) DMSO and 0.2 mM CoCl2, at 25°C) [Alicyclobacillus acidoterrestris]; 170 mM-1 s-1 for N-hexanoyl-L-homoserine lactone (pH 8.3, 25°C) [Alicyclobacillus acidoterrestris]; 170 mM-1 s-1 for N-hexanoyl-L-homoserine lactone (in 2.5 mM Bicine pH 8.3, 150 mM NaCl, 0.2 mM cresol purple, 0.5% (v/v) DMSO and 0.2 mM CoCl2, at 25°C) [Alicyclobacillus acidoterrestris]; 280 mM-1 s-1 for N-3-oxododecanoyl-L-homoserine lactone (pH 8.3, 25°C) [Alicyclobacillus acidoterrestris]; 280 mM-1 s-1 for 3-oxo-dodecanoyl-L-homoserine lactone (in 2.5 mM Bicine pH 8.3, 150 mM NaCl, 0.2 mM cresol purple, 0.5% (v/v) DMSO and 0.2 mM CoCl2, at 25°C) [Alicyclobacillus acidoterrestris]; 450 mM-1 s-1 for delta-valerolactone (pH 8.3, 25°C) [Alicyclobacillus acidoterrestris]; 450 mM-1 s-1 for delta-decalactone (pH 8.3, 25°C) [Alicyclobacillus acidoterrestris]; 450 mM-1 s-1 for delta-valerolactone (in 2.5 mM Bicine pH 8.3, 150 mM NaCl, 0.2 mM cresol purple, 0.5% (v/v) DMSO and 0.2 mM CoCl2, at 25°C) [Alicyclobacillus acidoterrestris]; 450 mM-1 s-1 for delta-decalactone (in 2.5 mM Bicine pH 8.3, 150 mM NaCl, 0.2 mM cresol purple, 0.5% (v/v) DMSO and 0.2 mM CoCl2, at 25°C) [Alicyclobacillus acidoterrestris]; 1300 mM-1 s-1 for N-butyryl-L-homoserine lactone (pH 8.3, 25°C) [Alicyclobacillus acidoterrestris]; 1300 mM-1 s-1 for N-butyryl-L-homoserine lactone (in 2.5 mM Bicine pH 8.3, 150 mM NaCl, 0.2 mM cresol purple, 0.5% (v/v) DMSO and 0.2 mM CoCl2, at 25°C) [Alicyclobacillus acidoterrestris]
Function: physiological function (the enzyme inhibits the biofilm formation of Acinetobacter baumannii) [Alicyclobacillus acidoterrestris]
Variants: V27G/P67Q/L72C/Y97S/Y99A/T177D/R223L/L226Q/L228M/W263H (inactive) [Alicyclobacillus acidoterrestris]
Thermal stability: 58.2 °C (Tm-value) [Alicyclobacillus acidoterrestris]
Crystal structure: crystal structure of the enzyme bound to phosphare, glycerol or N-hexanoyl-L-homoserine lactone. The crystal structure of AaL reveals a unique hydrophobic patch which can relate to its high specificity, and highlights a flexible active site loop which may be involved in substrate binding [Alicyclobacillus acidoterrestris]; in complex with phosphate and glycol [Alicyclobacillus acidoterrestris]
Purification: Strep Trap column chromatography and Superdex 75 gel filtration [Alicyclobacillus acidoterrestris]

Dong, W.; Zhu, J.; Guo, X.; Kong, D.; Zhang, Q.; Zhou, Y.; Liu, X.; Zhao, S.; Ruan, Z. Characterization of AiiK, an AHL lactonase, from Kurthia huakui LAM0618T and its application in quorum quenching on Pseudomonas aeruginosa PAO1 (2018), Sci. Rep., 8, 6013 .
Organisms: Kurthia huakuii, Kurthia huakuii LAM0618T
Substrates and products: N-3-oxohexanoyl-L-homoserine lactone + H2O -> N-3-oxohexanoyl-L-homoserine [Kurthia huakuii, Kurthia huakuii LAM0618T]; N-decanoyl-L-homoserine lactone + H2O -> N-decanoyl-L-homoserine [Kurthia huakuii, Kurthia huakuii LAM0618T]; N-hexanoyl-L-homoserine lactone + H2O -> N-hexanoyl-L-homoserine [Kurthia huakuii, Kurthia huakuii LAM0618T]; N-tetradecanoyl-L-homoserine lactone + H2O -> N-tetradecanoyl-L-homoserine [Kurthia huakuii, Kurthia huakuii LAM0618T]
Metals and ions: Co2+ (1 mM, 1.25fold activation) [Kurthia huakuii]; Mn2+ (1 mM, 1.4fold activation) [Kurthia huakuii]; Ni2+ (1 mM, 1.5fold activation) [Kurthia huakuii]
Activators (+): protease K (activity is enhanced up to 109% after preincubations with trypsin and protease K at 37°C for 30 and 60 min) [Kurthia huakuii]; Trypsin (activity is enhanced up to 109% after preincubations with trypsin and protease K at 37°C for 30 and 60 min) [Kurthia huakuii]
Inhibitors (-): alpha-chymotrypsin (the enzyme maintains 87% and 101% activity after preincubations with alpha-chymotrypsin at 37°C for 30 min and 60 min) [Kurthia huakuii]; Ca2+ (1 mM, 30% inhibition. 5 mM, 45% inhibition) [Kurthia huakuii]; Co2+ (5 mM, 50% inhibition) [Kurthia huakuii]; Cu2+ (1 mM, complete inhibition) [Kurthia huakuii]; EDTA (5 mM, 50% inhibition) [Kurthia huakuii]; Fe2+ (5 mM, 25% inhibition) [Kurthia huakuii]; Mg2+ (5 mM, 10% loss of activity) [Kurthia huakuii]; Ni2+ (5 mM, 50% inhibition) [Kurthia huakuii]; Zn2+ (1 mM, 20% inhibition. 5 mM, 90% inhibition) [Kurthia huakuii]
KM: 0.036 mM for N-tetradecanoyl-L-homoserine lactone (pH 7.4, 25°C) [Kurthia huakuii]; 0.066 mM for N-3-oxohexanoyl-L-homoserine lactone (pH 7.4, 25°C) [Kurthia huakuii]; 0.204 mM for N-hexanoyl-L-homoserine lactone (pH 7.4, 25°C) [Kurthia huakuii]; 0.315 mM for N-decanoyl-L-homoserine lactone (pH 7.4, 25°C) [Kurthia huakuii]
kcat: 0.038 s-1 for N-tetradecanoyl-L-homoserine lactone (pH 7.4, 25°C) [Kurthia huakuii]; 0.168 s-1 for N-3-oxohexanoyl-L-homoserine lactone (pH 7.4, 25°C) [Kurthia huakuii]; 0.649 s-1 for N-hexanoyl-L-homoserine lactone (pH 7.4, 25°C) [Kurthia huakuii]; 1.321 s-1 for N-decanoyl-L-homoserine lactone (pH 7.4, 25°C) [Kurthia huakuii]
kcat/KM: 0.92 mM-1 s-1 for N-tetradecanoyl-L-homoserine lactone (pH 7.4, 25°C) [Kurthia huakuii]; 2.7 mM-1 s-1 for N-3-oxohexanoyl-L-homoserine lactone (pH 7.4, 25°C) [Kurthia huakuii]; 3.2 mM-1 s-1 for N-hexanoyl-L-homoserine lactone (pH 7.4, 25°C) [Kurthia huakuii]; 3.9 mM-1 s-1 for N-decanoyl-L-homoserine lactone (pH 7.4, 25°C) [Kurthia huakuii]
Subunits: x * 31760, calculated from sequence [Kurthia huakuii]
Molecular weight: 50000 Da (SDS-PAGE, purified fusion protein containing complex soluble tags (Trx-Tag, His-Tag and S-Tag)) [Kurthia huakuii]
pH optimum: 7.4 (assay at) [Kurthia huakuii]
Temperature optimum: 45 °C [Kurthia huakuii]
Temperature range: 5-65 °C (5°C: about 40% of maximal activity, 65°C: about 35% of maximal activity) [Kurthia huakuii]
pH stability: 6-8 (AiiK is stable at pH values ranging from 6 to 8, maintaining over 70% activity after preincubations for 30 min at 25°C) [Kurthia huakuii]
Thermal stability: 37 °C (about 50% loss of activity after 4 h, about 80% loss of activity after 12 h) [Kurthia huakuii]; 45 °C (about 50% loss of activity after 4 h, about 90% loss of activity after 12 h) [Kurthia huakuii]
Cloning: expressed in Escherichia coli BL21 (DE3) [Kurthia huakuii]
Application: drug development (the enzyme significantly inhibits the biofilm formation and attenuates extracellular proteolytic activity and pyocyanin production of Pseudomonas aeruginosa PAO1, which indicates the potential application of AiiK as a biocontrol agent or an anti-pathogenic drug) [Kurthia huakuii]; pharmacology (the enzyme significantly inhibits the biofilm formation and attenuates extracellular proteolytic activity and pyocyanin production of Pseudomonas aeruginosa PAO1, which indicates the potential application of AiiK as a biocontrol agent or an anti-pathogenic drug) [Kurthia huakuii]

Hiblot, J.; Bzdrenga, J.; Champion, C.; Chabriere, E.; Elia, M. Crystal structure of VmoLac, a tentative quorum quenching lactonase from the extremophilic crenarchaeon Vulcanisaeta moutnovskia (2015), Sci. Rep., 5, 8372 .
Organisms: Vulcanisaeta moutnovskia
Natural substrates and products: an N-acyl-L-homoserine lactone + H2O -> an N-acyl-L-homoserine; homo-L-cysteine thiolactone + H2O -> homo-L-cysteine
Substrates and products: (R)-gamma-caprolactone + H2O -> 4-hydroxycaproate; (S)-gamma-caprolactone + H2O -> caproate; dodecanoic-delta-lactone + H2O -> 5-hydroxydodecanoate; dodecanoic-gamma-lactone + H2O -> dodecanoate; epsilon-caprolactone + H2O -> 6-hydroxycaproate; gamma-heptanolide + H2O -> ?; heptanoic-gamma-lactone + H2O -> 4-hydroxyheptanoate; the enzyme is also active on diethyl-paraoxon, dimethyl-paraoxon, diethyl-parathion, dimethyl-parathion, and malathion. The lactone ring hydrolysis is followed by acidification of the medium for which Cresol purple serves as pH indicator. No or poor activity is detected against phenylacetate, dihydrocoumarin, 4-nitrophenyl acetate, 4-nitrophenyl decanoate, and AHLs with short aliphatic substituents (4 to 6 carbon atoms), e.g. N-hexanoyl-DL-homoserine lactone, N-butanoyl-DL-homoserine lactone, and N-3-oxo-hexanoyl-DL-homoserine lactone. AHLs with longer substituents are better substrates for VmoLac, including C8 and C10-AHLs. Oxo-lactones are the best substrates for VmoLac. gamma-caprolactone and gamma-heptalactone are degraded with approximately the same catalytic efficiencies, and oxo-lactones with long aliphatic chains such as nonanoic-gamma-lactone and undecanoic-delta-lactone, are hydrolyzed with high catalytic efficiencies; N-3-oxo-decanoyl-DL-homoserine lactone + H2O -> N-3-oxo-decanoyl-DL-homoserine; N-3-oxo-octanoyl-DL-homoserine lactone + H2O -> N-3-oxo-octanoyl-DL-homoserine; N-octanoyl-DL-homoserine lactone + H2O -> N-octanoyl-DL-homoserine; nonanoic-delta-lactone + H2O -> 5-hydroxynonanoate; nonanoic-delta-lactone + H2O -> 5-hydroxynonanoic acid; nonanoic-gamma-lactone + H2O -> 4-hydroxynonanoate (best substrate); nonanoic-gamma-lactone + H2O -> 4-hydroxynonanoic acid (best substrate); rac-gamma-caprolactone + H2O -> 4-hydroxycaproate; undecanoic-delta-lactone + H2O -> 5-hydroxyundecanoate; undecanoic-gamma-lactone + H2O -> 4-hydroxyundecanoate
Metals and ions: Co2+ (required, VmoLac is a bi-cobalt metalloenzyme. The two metal cations are coordinated by four histidines, His23, His25, His171, and His200, an aspartic acid Asp257, and a carboxylated lysine residue Lys238); the enzyme contains a bi-metallic active site that is coordinated by four histidines, an aspartic acid and a carboxylated lysine. The bi-metallic center acts as a Lewis acid and activates a bridging, putatively catalytic, water molecule into a hydroxide anion, which subsequently serves as a nucleophile for the organophosphorous compounds or lactone hydrolysis
KM: gamma- and delta-dodecanoic lactone substrates have an allosteric profile of hydrolysis; 0.0021 mM for dodecanoic-gamma-lactone (pH 8.0, 25°C, recombinant enzyme); 0.047 mM for nonanoic-gamma-lactone (pH 8.0, 25°C, recombinant enzyme); 0.105 mM for undecanoic-delta-lactone (pH 8.0, 25°C, recombinant enzyme); 0.12 mM for undecanoic-gamma-lactone (pH 8.0, 25°C, recombinant enzyme); 0.186 mM for N-3-oxo-octanoyl-DL-homoserine lactone (pH 8.0, 25°C, recombinant enzyme); 0.231 mM for N-3-oxo-decanoyl-DL-homoserine lactone (pH 8.0, 25°C, recombinant enzyme); 0.262 mM for N-octanoyl-DL-homoserine lactone (pH 8.0, 25°C, recombinant enzyme); 0.55 mM for (R)-gamma-caprolactone (pH 8.0, 25°C, recombinant enzyme); 0.75 mM for (S)-gamma-caprolactone (pH 8.0, 25°C, recombinant enzyme); 0.839 mM for dodecanoic-delta-lactone (pH 8.0, 25°C, recombinant enzyme); 0.872 mM for heptanoic-gamma-lactone (pH 8.0, 25°C, recombinant enzyme); 1.22 mM for nonanoic-delta-lactone (pH 8.0, 25°C, recombinant enzyme); 3.709 mM for rac-gamma-caprolactone (pH 8.0, 25°C, recombinant enzyme)
kcat: 0.16 s-1 for dodecanoic-gamma-lactone (pH 8.0, 25°C, recombinant enzyme); 0.35 s-1 for N-3-oxo-octanoyl-DL-homoserine lactone (pH 8.0, 25°C, recombinant enzyme); 0.47 s-1 for N-3-oxo-decanoyl-DL-homoserine lactone (pH 8.0, 25°C, recombinant enzyme); 0.59 s-1 for N-octanoyl-DL-homoserine lactone (pH 8.0, 25°C, recombinant enzyme); 1.89 s-1 for (S)-gamma-caprolactone (pH 8.0, 25°C, recombinant enzyme); 3.04 s-1 for (R)-gamma-caprolactone (pH 8.0, 25°C, recombinant enzyme); 8.86 s-1 for undecanoic-gamma-lactone (pH 8.0, 25°C, recombinant enzyme); 27.25 s-1 for heptanoic-gamma-lactone (pH 8.0, 25°C, recombinant enzyme); 28.08 s-1 for dodecanoic-delta-lactone (pH 8.0, 25°C, recombinant enzyme); 44.49 s-1 for nonanoic-gamma-lactone (pH 8.0, 25°C, recombinant enzyme); 60.78 s-1 for undecanoic-delta-lactone (pH 8.0, 25°C, recombinant enzyme); 88.91 s-1 for nonanoic-delta-lactone (pH 8.0, 25°C, recombinant enzyme); 112.3 s-1 for rac-gamma-caprolactone (pH 8.0, 25°C, recombinant enzyme)
kcat/KM: 1.88 mM-1 s-1 for N-3-oxo-octanoyl-DL-homoserine lactone (pH 8.0, 25°C, recombinant enzyme); 2.04 mM-1 s-1 for N-3-oxo-decanoyl-DL-homoserine lactone (pH 8.0, 25°C, recombinant enzyme); 2.25 mM-1 s-1 for N-octanoyl-DL-homoserine lactone (pH 8.0, 25°C, recombinant enzyme); 2.52 mM-1 s-1 for (S)-gamma-caprolactone (pH 8.0, 25°C, recombinant enzyme); 5.53 mM-1 s-1 for (R)-gamma-caprolactone (pH 8.0, 25°C, recombinant enzyme); 30.28 mM-1 s-1 for rac-gamma-caprolactone (pH 8.0, 25°C, recombinant enzyme); 31.25 mM-1 s-1 for heptanoic-gamma-lactone (pH 8.0, 25°C, recombinant enzyme); 33.47 mM-1 s-1 for dodecanoic-delta-lactone (pH 8.0, 25°C, recombinant enzyme); 72.88 mM-1 s-1 for nonanoic-delta-lactone (pH 8.0, 25°C, recombinant enzyme); 73.83 mM-1 s-1 for undecanoic-gamma-lactone (pH 8.0, 25°C, recombinant enzyme); 76.19 mM-1 s-1 for dodecanoic-gamma-lactone (pH 8.0, 25°C, recombinant enzyme); 578.86 mM-1 s-1 for undecanoic-delta-lactone (pH 8.0, 25°C, recombinant enzyme); 946.6 mM-1 s-1 for nonanoic-gamma-lactone (pH 8.0, 25°C, recombinant enzyme)
Function: evolution (the enzyme belongs to the phosphotriesterase-like lactonases (PLLs) family of enzyme. Phosphotriesterase-like lactonases (PLLs) compose a class of lactonases that has long been mistaken for the organophosphorus-degrading enzymes phosphotriesterases (PTEs, EC 3.1.8.1). Several PLLs have initially been isolated and characterized by virtue of their organophosphorous insecticide degrading abilities. PLLs belong to the amidohydrolase superfamily and exhibit a (beta/alpha)8 topology containing a bi-metallic active site that is coordinated by four histidines, an aspartic acid and a carboxylated lysine. PTEs and PLLs mainly differ by the size and conformations of the active site loops 7 and 8 that mediate substrate specificity); the active site loops 7 and 8 mediate the substrate specificity. VmoLac possesses a bi-cobalt active site. Active site structure and structure comparisons, overview
Subunits: VmoLac is roughly globular and exhibits a (beta/alpha)8 barrel topology
pH optimum: 8.3 (assay at)
Temperature optimum: 40 °C (assay at)
Crystal structure: purified recombinant enzyme, with or without substrate, sitting drop vapor diffusion method, mixing of 20 mg/ml protein with different crystallization solutions, i.e. 400 mM ammonium dihydrogen phosphate plus G9 (100 mM sodium citrate, pH 5.6, 10 mM ferric chloride, and 10% v/v jeffamine M-600), C4 (100 mM sodium HEPES, pH 7.5, 800 mM sodium, and potassium dihydrogen phosphate) or E7 (100 mM Tris, pH 8.5, 1.5 M ammonium sulfate, and 12% v/v glycerol) in a 2:1 and 1:1 protein to reservoir ratio. The crystals from the G9 and E7 conditions have the same P64 space group and the ones issued from the C4 condition have an alternative P622 group space. The crystals from E7 are soaked into the well solution supplemented by 2 mM of substrate N-oxodecanoyl-DL-homoserine lactone for 1 min prior to flash cooling, crystal growth at °C, 2 weeks, X-ray diffraction structure determination and analysis at 1.8-2.35 A resolution, molecular replacement using the SsoPox structure as a starting template (PDB ID 2vc5), modelling
Cloning: gene VMUT_2255, phylogenetic analysis and sequence comparisons, recombinant enzyme expression in Escherichia coli strain BL21(DE3)-pGro7/GroEL

Gonzales, M.; Plener, L.; Armengaud, J.; Armstrong, N.; Chabriere, E.; Daude, D. Lactonase-mediated inhibition of quorum sensing largely alters phenotypes, proteome, and antimicrobial activities in Burkholderia thailandensis E264 (2023), Front. Cell. Infect. Microbiol., 13, 1190859.
Organisms: Saccharolobus solfataricus
Substrates and products: N-(3-oxodecanoyl)-L-homoserine lactone + H2O -> N-(3-oxodecanoyl)-L-homoserine; N-(3-oxooctanoyl)-L-homoserine lactone + H2O -> N-(3-oxooctanoyl)-L-homoserine; N-octanoyl-L-homoserine lactone + H2O -> N-octanoyl-L-homoserine
Metals and ions: Co2+ (0.2 mM used in assay conditions)
KM: 0.04386 mM for N-(3-oxodecanoyl)-L-homoserine lactone (mutant enzyme V82I, at pH 8.3, temperature not specified in the publication); 0.06363 mM for N-octanoyl-L-homoserine lactone (mutant enzyme V82I, at pH 8.3, temperature not specified in the publication); 0.179 mM for N-octanoyl-L-homoserine lactone (mutant enzyme W263I, at pH 8.3, temperature not specified in the publication); 0.2242 mM for N-(3-oxodecanoyl)-L-homoserine lactone (mutant enzyme V82I/A275G, at pH 8.3, temperature not specified in the publication); 0.3016 mM for N-(3-oxooctanoyl)-L-homoserine lactone (mutant enzyme V82I, at pH 8.3, temperature not specified in the publication); 0.3205 mM for N-(3-oxodecanoyl)-L-homoserine lactone (mutant enzyme W263F, at pH 8.3, temperature not specified in the publication); 0.3607 mM for N-octanoyl-L-homoserine lactone (mutant enzyme W263F, at pH 8.3, temperature not specified in the publication); 0.4909 mM for N-(3-oxodecanoyl)-L-homoserine lactone (mutant enzyme W263I, at pH 8.3, temperature not specified in the publication); 0.56 mM for N-(3-oxooctanoyl)-L-homoserine lactone (mutant enzyme W263F, at pH 8.3, temperature not specified in the publication); 1.135 mM for N-(3-oxooctanoyl)-L-homoserine lactone (mutant enzyme W263I, at pH 8.3, temperature not specified in the publication); 1.373 mM for N-octanoyl-L-homoserine lactone (mutant enzyme V82I/A275G, at pH 8.3, temperature not specified in the publication); 1.394 mM for N-(3-oxooctanoyl)-L-homoserine lactone (mutant enzyme V82I/A275G, at pH 8.3, temperature not specified in the publication)
kcat: 0.03 s-1 for N-octanoyl-L-homoserine lactone (mutant enzyme W263F, at pH 8.3, temperature not specified in the publication); 0.06 s-1 for N-(3-oxodecanoyl)-L-homoserine lactone (mutant enzyme V82I, at pH 8.3, temperature not specified in the publication); 0.1 s-1 for N-(3-oxodecanoyl)-L-homoserine lactone (mutant enzyme W263I, at pH 8.3, temperature not specified in the publication); 0.12 s-1 for N-(3-oxodecanoyl)-L-homoserine lactone (mutant enzyme V82I/A275G, at pH 8.3, temperature not specified in the publication); 0.15 s-1 for N-(3-oxooctanoyl)-L-homoserine lactone (mutant enzyme V82I/A275G, at pH 8.3, temperature not specified in the publication); 0.21 s-1 for N-(3-oxooctanoyl)-L-homoserine lactone (mutant enzyme W263I, at pH 8.3, temperature not specified in the publication); 0.9 s-1 for N-(3-oxooctanoyl)-L-homoserine lactone (mutant enzyme V82I, at pH 8.3, temperature not specified in the publication); 1.03 s-1 for N-octanoyl-L-homoserine lactone (mutant enzyme W263I, at pH 8.3, temperature not specified in the publication); 1.12 s-1 for N-(3-oxodecanoyl)-L-homoserine lactone (mutant enzyme W263F, at pH 8.3, temperature not specified in the publication); 1.56 s-1 for N-(3-oxooctanoyl)-L-homoserine lactone (mutant enzyme W263F, at pH 8.3, temperature not specified in the publication); 1.74 s-1 for N-octanoyl-L-homoserine lactone (mutant enzyme V82I/A275G, at pH 8.3, temperature not specified in the publication); 3.01 s-1 for N-octanoyl-L-homoserine lactone (mutant enzyme V82I, at pH 8.3, temperature not specified in the publication)
Variants: V82I (the mutant presents a similar profile to mutant W263F, with an improvement in kcat/Km values for N-octanoyl-L-homoserine lactone and N-(3-oxooctanoyl)-L-homoserine lactone. The mutant enzyme has the best degradation profile on two synthetic acyl-homoserine lactones produced by Burkholderia thailandensis. The enzyme mutant disrupts quorum sensing of Burkholderia thailandensis, largely affecting overall bacterial behavior including motility, proteolytic activity, and antimicrobial molecule production. The enzyme drastically decreases Burkholderia thailandensis bactericidal activity against two bacteria (Chromobacterium violaceum and Staphylococcus aureus), while a spectacular increase in antifungal activity is observed against fungi and yeast (Aspergillus niger, Fusarium graminearum and Saccharomyces cerevisiae)); V82I/A275G (the mutant variant shows the same profile of degradation as mutant W263I, with an improvement of kcat/Km values on N-(3-oxodecanoyl)-L-homoserine lactone); W263F (the mutant has poor activity on N-octanoyl-L-homoserine lactone); W263I (the mutant shows a better activity on N-octanoyl-L-homoserine lactone degradation, but lower kcat/Km against the hydroxylated acyl-homoserine lactones)
Cloning: expressed in Escherichia coli BL21(DE3) cells
kcat/KM Value [1/(mM*s)]: 0.0739 (mutant enzyme W263F, at pH 8.3, temperature not specified in the publication); 0.107 (mutant enzyme V82I/A275G, at pH 8.3, temperature not specified in the publication); 0.188 (mutant enzyme W263I, at pH 8.3, temperature not specified in the publication); 0.21 (mutant enzyme W263I, at pH 8.3, temperature not specified in the publication); 0.529 (mutant enzyme V82I/A275G, at pH 8.3, temperature not specified in the publication); 1.27 (mutant enzyme V82I/A275G, at pH 8.3, temperature not specified in the publication); 1.48 (mutant enzyme V82I, at pH 8.3, temperature not specified in the publication); 2.79 (mutant enzyme W263F, at pH 8.3, temperature not specified in the publication); 2.98 (mutant enzyme V82I, at pH 8.3, temperature not specified in the publication); 3.49 (mutant enzyme W263F, at pH 8.3, temperature not specified in the publication); 5.75 (mutant enzyme W263I, at pH 8.3, temperature not specified in the publication); 47.2 (mutant enzyme V82I, at pH 8.3, temperature not specified in the publication)

Enzyme: EC 3.1.1.81: quorum-quenching N-acyl-homoserine lactonase.
Torres 2017, Protein: from a hypersaline soil (Spain)
Torres 2017, Names used: HqiA
Bergonzi 2018, Protein: K1I37_05175 (T0BMH6) [Alicyclobacillus acidoterrestris, Alicyclobacillus acidoterrestris DSM 3922]
Bergonzi 2018, Names used: AaL [Alicyclobacillus acidoterrestris]; N007_09425 [Alicyclobacillus acidoterrestris]; quorum quenching lactonase [Alicyclobacillus acidoterrestris]
Dong 2018, Names used: AHL lactonase [Kurthia huakuii]; AiiK [Kurthia huakuii]
Hiblot 2015c, Protein: VMUT_2255 (F0QXN6) (a hyperthermophilic crenarchaeon)
Hiblot 2015c, Names used: cf. EC 3.1.8.1; quorum quenching lactonase; VmoLac; VMUT_2255
Gonzales 2023, Names used: POX